Alternate Carbon Metabolism in Escherichia coli str. K-12 substr. DH10B
Subsystem of iECDH10B_1368, a genome-scale metabolic model of Escherichia coli str. K-12 substr. DH10B. It holds 190 reactions and 168 genes.

1. 3-hydroxycinnamate hydroxylase, EC 1.14.13.127
   3-hydroxycinnamic acid + H+ + Nicotinamide adenine dinucleotide - reduced + O2 => 2,3-dihydroxicinnamic acid + H2O + Nicotinamide adenine dinucleotide  (cytosol)
   Genes: mhpA [ECDH10B_1359]

2. 2,3-dihydroxycinnamate 1,2-dioxygenase, EC 1.13.11.16
   2,3-dihydroxicinnamic acid + O2 => H+ + 2-hydroxy-6-ketononatrienedioate  (cytosol)
   Genes: mhpB [ECDH10B_1360]

3. 2-hydroxy-6-ketononotrienedioate hydrolase, EC 3.7.1.14
   H2O + 2-hydroxy-6-ketononatrienedioate => Fumarate + H+ + 2-Oxopent-4-enoate  (cytosol)
   Genes: mhpC [ECDH10B_1361]

4. 2-oxopent-4-enoate hydratase, EC 4.2.1.80
   H2O + 2-Oxopent-4-enoate => 4-Hydroxy-2-oxopentanoate  (cytosol)
   Genes: mhpD

5. Arabinose-5-phosphate isomerase, EC 5.3.1.13
   D-Ribulose 5-phosphate <=> D-Arabinose 5-phosphate  (cytosol)
   Genes: kdsD [ECDH10B_3371] or gutQ [ECDH10B_2876]

6. 3-(3-hydroxy-phenyl)propionate hydroxylase, EC 1.14.13.127
   3-(3-hydroxy-phenyl)propionate + H+ + Nicotinamide adenine dinucleotide - reduced + O2 => 3-(2,3-Dihydroxyphenyl)propanoate + H2O + Nicotinamide adenine dinucleotide  (cytosol)
   Genes: mhpA [ECDH10B_1359]

7. 2,3-dihydroxypheylpropionate 1,2-dioxygenase, EC 1.13.11.16
   3-(2,3-Dihydroxyphenyl)propanoate + O2 => H+ + 2-Hydroxy-6-oxonona-2,4-diene-1,9-dioate  (cytosol)
   Genes: mhpB [ECDH10B_1360]

8. 2-hydroxy-6-ketonona-2,4-dienedioic acid hydrolase, EC 3.7.1.14
   H2O + 2-Hydroxy-6-oxonona-2,4-diene-1,9-dioate => H+ + 2-Oxopent-4-enoate + Succinate  (cytosol)
   Genes: mhpC [ECDH10B_1361]

9. Propanoyl-CoA: succinate CoA-transferase, EC 2.8.3.1
   Propanoyl-CoA + Succinate => Propionate (n-C3:0) + Succinyl-CoA  (cytosol)
   Genes: scpC

10. Acetate-CoA ligase (ADP-forming), EC 6.2.1.13
   ATP + Coenzyme A + Propionate (n-C3:0) => ADP + Phosphate + Propanoyl-CoA  (cytosol)
   Genes: acs [ECDH10B_4259]

11. Phosphate acetyltransferase, EC 2.3.1.8, 2.3.1.222
   Phosphate + Propanoyl-CoA => Coenzyme A + Propanoyl phosphate  (cytosol)
   Genes: pta [ECDH10B_2459]

12. Propionate kinase, EC 2.7.2.15
   ADP + Propanoyl phosphate <=> ATP + Propionate (n-C3:0)  (cytosol)
   Genes: tdcD [ECDH10B_3289]

13. Methylmalonyl-CoA mutase
   Succinyl-CoA => (S)-Methylmalonyl-CoA  (cytosol)
   Genes: scpA

14. Methylmalonyl-CoA decarboxylase, EC 4.1.1.9, 4.1.1.41
   H+ + (S)-Methylmalonyl-CoA => CO2 + Propanoyl-CoA  (cytosol)
   Genes: ygfG [ECDH10B_3094]

15. Methylmalonyl-CoA mutase, EC 5.4.99.2
   Succinyl-CoA => (R)-Methylmalonyl-CoA  (cytosol)
   Genes: scpA

16. Alpha-amylase
   1,4-alpha-D-glucan => Maltohexaose  (cytosol)
   Genes: amyA [ECDH10B_2068]

17. Amylomaltase (maltohexaose), EC 2.4.1.25
   Maltose + Maltohexaose => D-Glucose + Maltoheptaose  (cytosol)
   Genes: malQ [ECDH10B_3591]

18. D-glucose O-acetyltransferase, EC 2.3.1.79
   Acetyl-CoA + D-Glucose <=> 6-Acetyl-D-glucose + Coenzyme A  (cytosol)
   Genes: maa [ECDH10B_0415]

19. Xylose isomerase, EC 5.3.1.5
   D-Glucose <=> D-Fructose  (cytosol)
   Genes: xylA [ECDH10B_3746]

20. Hexokinase (D-fructose:ATP), EC 2.7.1.1, 2.7.1.4
   ATP + D-Fructose => ADP + D-Fructose 6-phosphate + H+  (cytosol)
   Genes: mak [ECDH10B_0351]

21. Allulose 6-phosphate epimerase, EC 5.1.3.-
   Allulose 6-phosphate <=> D-Fructose 6-phosphate  (cytosol)
   Genes: alsE [ECDH10B_4276]

22. D-fructose 6-phosphate phosphatase
   D-Fructose 6-phosphate + H2O => D-Fructose + Phosphate  (cytosol)
   Genes: ybiV [ECDH10B_0891]

23. Mannitol-1-phosphate 5-dehydrogenase, EC 1.1.1.17
   D-Mannitol 1-phosphate + Nicotinamide adenine dinucleotide <=> D-Fructose 6-phosphate + H+ + Nicotinamide adenine dinucleotide - reduced  (cytosol)
   Genes: mtlD [ECDH10B_3781]

24. Mannose-6-phosphate isomerase, EC 5.3.1.8
   D-Mannose 6-phosphate <=> D-Fructose 6-phosphate  (cytosol)
   Genes: manA [ECDH10B_1746]

25. Sorbitol-6-phosphate dehydrogenase, EC 1.1.1.140
   Nicotinamide adenine dinucleotide + D-Sorbitol 6-phosphate <=> D-Fructose 6-phosphate + H+ + Nicotinamide adenine dinucleotide - reduced  (cytosol)
   Genes: srlD [ECDH10B_2873]

26. Maltodextrin phosphorylase (maltoheptaose), EC 2.4.1.1
   Maltoheptaose + Phosphate <=> D-Glucose 1-phosphate + Maltohexaose  (cytosol)
   Genes: malP [ECDH10B_3592]

27. Maltodextrin phosphorylase (maltopentaose), EC 2.4.1.1
   Maltopentaose + Phosphate <=> D-Glucose 1-phosphate + Maltotetraose  (cytosol)
   Genes: malP [ECDH10B_3592]

28. Maltodextrin phosphorylase (maltohexaose), EC 2.4.1.1
   Maltohexaose + Phosphate <=> D-Glucose 1-phosphate + Maltopentaose  (cytosol)
   Genes: malP [ECDH10B_3592]

29. Phosphoglucomutase, EC 5.4.2.2, 5.4.2.8, 5.4.2.5
   D-Glucose 1-phosphate <=> D-Glucose 6-phosphate  (cytosol)
   Genes: yqaB [ECDH10B_2858] or pgm [ECDH10B_0753]

30. Fructoselysine phosphate deglycase
   Fructoselysine Phosphate + H2O <=> D-Glucose 6-phosphate + L-Lysine  (cytosol)
   Genes: frlB [ECDH10B_3547]

31. Alpha,alpha-trehalose-phosphate synthase (UDP-forming), EC 2.4.1.15
   D-Glucose 6-phosphate + UDPglucose => H+ + Alpha,alpha'-Trehalose 6-phosphate + UDP  (cytosol)
   Genes: otsA [ECDH10B_2037]

32. Trehalose-6-phosphate hydrolase, EC 3.2.1.93, 3.2.1.122
   H2O + Alpha,alpha'-Trehalose 6-phosphate => D-Glucose 6-phosphate + D-Glucose  (cytosol)
   Genes: treC [ECDH10B_4434]

33. Trehalose-phosphatase, EC 3.1.3.12
   H2O + Alpha,alpha'-Trehalose 6-phosphate => Phosphate + Trehalose  (cytosol)
   Genes: otsB [ECDH10B_2038]

34. Alpha,alpha-trehalase, EC 3.2.1.28
   H2O + Trehalose => 2 D-Glucose  (cytosol)
   Genes: treF [ECDH10B_3696]

35. UDPglucose--hexose-1-phosphate uridylyltransferase, EC 2.7.7.12
   Alpha-D-Galactose 1-phosphate + UDPglucose <=> D-Glucose 1-phosphate + UDPgalactose  (cytosol)
   Genes: galT [ECDH10B_0826]

36. UDPglucose 4-epimerase, EC 5.1.3.2
   UDPglucose <=> UDPgalactose  (cytosol)
   Genes: galE [ECDH10B_0827]

37. Amylomaltase (maltopentaose), EC 2.4.1.25
   Maltose + Maltopentaose => D-Glucose + Maltohexaose  (cytosol)
   Genes: malQ [ECDH10B_3591]

38. Maltodextrin glucosidase (maltohexaose), EC 3.2.1.20
   H2O + Maltohexaose => D-Glucose + Maltopentaose  (cytosol)
   Genes: malZ [ECDH10B_0359]

39. Maltodextrin glucosidase (maltopentaose), EC 3.2.1.20, 3.2.1.74
   H2O + Maltopentaose => D-Glucose + Maltotetraose  (cytosol)
   Genes: malZ [ECDH10B_0359]

40. Amylomaltase (maltotetraose), EC 2.4.1.25
   Maltose + Maltotetraose => D-Glucose + Maltopentaose  (cytosol)
   Genes: malQ [ECDH10B_3591]

41. Maltodextrin glucosidase (maltotetraose)
   H2O + Maltotetraose => D-Glucose + Maltotriose  (cytosol)
   Genes: malZ [ECDH10B_0359]

42. Amylomaltase (maltotriose), EC 2.4.1.25
   Maltose + Maltotriose => D-Glucose + Maltotetraose  (cytosol)
   Genes: malQ [ECDH10B_3591]

43. Maltodextrin glucosidase (maltotriose), EC 3.2.1.20
   H2O + Maltotriose => D-Glucose + Maltose  (cytosol)
   Genes: malZ [ECDH10B_0359]

44. Maltose O-acetyltransferase, EC 2.3.1.79
   Acetyl-CoA + Maltose <=> Acetyl-maltose + Coenzyme A  (cytosol)
   Genes: maa [ECDH10B_0415]

45. Maltodextrin glucosidase (maltoheptaose), EC 3.2.1.20
   H2O + Maltoheptaose => D-Glucose + Maltohexaose  (cytosol)
   Genes: malZ [ECDH10B_0359]

46. Alpha-amylase (periplasm)
   1,4-alpha-D-glucan => Maltohexaose  (periplasm)
   Genes: malS [ECDH10B_3752]

47. Arbutin 6-phosphate glucohydrolase, EC 3.2.1.86
   Arbutin 6-phosphate + H2O => D-Glucose 6-phosphate + Hydroquinone  (cytosol)
   Genes: bglA [ECDH10B_3075]

48. N-acetylmuramate 6-phosphate hydrolase, EC 4.2.1.126
   N-acetylmuramate 6-phosphate + H2O => N-Acetyl-D-glucosamine 6-phosphate + D-Lactate  (cytosol)
   Genes: yfeU [ECDH10B_2593]

49. N-acetylglucosamine-6-phosphate deacetylase, EC 3.5.1.25
   N-Acetyl-D-glucosamine 6-phosphate + H2O => Acetate + D-Glucosamine 6-phosphate  (cytosol)
   Genes: nagA [ECDH10B_0742]

50. Glucosamine-6-phosphate deaminase, EC 3.5.99.6
   D-Glucosamine 6-phosphate + H2O => D-Fructose 6-phosphate + Ammonium  (cytosol)
   Genes: nagB [ECDH10B_0743]

51. N-acetylmannosamine 6-phosphate epimerase, EC 5.1.3.9
   N-Acetyl-D-mannosamine 6-phosphate <=> N-Acetyl-D-glucosamine 6-phosphate  (cytosol)
   Genes: nanE [ECDH10B_3400]

52. Adenosine hydrolase, EC 3.2.2.8, 3.2.2.7, 3.2.2.1
   Adenosine + H2O => Adenine + D-Ribose  (cytosol)
   Genes: rihC [ECDH10B_0031]

53. Ribokinase, EC 2.7.1.15
   ATP + D-Ribose => ADP + H+ + Alpha-D-Ribose 5-phosphate  (cytosol)
   Genes: rbsK [ECDH10B_3940]

54. Phosphopentomutase, EC 5.4.2.7, 5.4.2.2
   Alpha-D-Ribose 1-phosphate <=> Alpha-D-Ribose 5-phosphate  (cytosol)
   Genes: yhfW [ECDH10B_3555] or deoB [ECDH10B_4541]

55. Ribose 5-phosphate phosphatase
   H2O + Alpha-D-Ribose 5-phosphate => Phosphate + D-Ribose  (cytosol)
   Genes: ybiV [ECDH10B_0891]

56. N-Acetylneuraminate lyase, EC 4.1.3.3
   N-Acetylneuraminate => N-Acetyl-D-mannosamine + Pyruvate  (cytosol)
   Genes: nanA [ECDH10B_3402]

57. N-acetyl-D-mannosamine kinase, EC 2.7.1.60
   N-Acetyl-D-mannosamine + ATP => N-Acetyl-D-mannosamine 6-phosphate + ADP + H+  (cytosol)
   Genes: nanK [ECDH10B_3399]

58. 2-dehydro-3-deoxy-6-phosphogalactonate aldolase, EC 4.1.2.21, 4.1.2.55
   2-Dehydro-3-deoxy-D-galactonate 6-phosphate <=> Glyceraldehyde 3-phosphate + Pyruvate  (cytosol)
   Genes: dgoA [ECDH10B_3879]

59. Tagatose-bisphosphate aldolase, EC 4.1.2.40
   D-Tagatose 1,6-biphosphate <=> Dihydroxyacetone phosphate + Glyceraldehyde 3-phosphate  (cytosol)
   Genes: (kbaZ [ECDH10B_3305] and kbaY [ECDH10B_3310]) or (gatZ and gatY [ECDH10B_2249])

60. L-fuculose 1-phosphate aldolase, EC 4.1.2.17
   L-Fuculose 1-phosphate <=> Dihydroxyacetone phosphate + L-Lactaldehyde  (cytosol)
   Genes: ygbL or fucA [ECDH10B_2969]

61. Glycerol-3-phosphate dehydrogenase (NADP), EC 1.1.1.94
   Glycerol 3-phosphate + Nicotinamide adenine dinucleotide phosphate <=> Dihydroxyacetone phosphate + H+ + Nicotinamide adenine dinucleotide phosphate - reduced  (cytosol)
   Genes: gpsA [ECDH10B_3790]

62. Rhamnulose-1-phosphate aldolase, EC 4.1.2.19
   L-Rhamnulose 1-phosphate <=> Dihydroxyacetone phosphate + L-Lactaldehyde  (cytosol)
   Genes: rhaD [ECDH10B_4092]

63. Lactaldehyde dehydrogenase, EC 1.2.1.22
   H2O + L-Lactaldehyde + Nicotinamide adenine dinucleotide => 2 H+ + L-Lactate + Nicotinamide adenine dinucleotide - reduced  (cytosol)
   Genes: aldA [ECDH10B_1541]

64. Lacaldehyde reductase (S-propane-1,2-diol forming), EC 1.1.1.77
   H+ + L-Lactaldehyde + Nicotinamide adenine dinucleotide - reduced <=> (S)-Propane-1,2-diol + Nicotinamide adenine dinucleotide  (cytosol)
   Genes: fucO [ECDH10B_2968]

65. Altronate hydrolase, EC 4.2.1.7
   D-Altronate => 2-Dehydro-3-deoxy-D-gluconate + H2O  (cytosol)
   Genes: uxaA [ECDH10B_3267]

66. 2-dehydro-3-deoxygluconokinase, EC 2.7.1.45, 2.7.1.178
   2-Dehydro-3-deoxy-D-gluconate + ATP => 2-Dehydro-3-deoxy-D-gluconate 6-phosphate + ADP + H+  (cytosol)
   Genes: kdgK [ECDH10B_3703]

67. Alcohol dehydrogenase (glycerol), EC 1.1.1.72, 1.1.1.21
   D-Glyceraldehyde + H+ + Nicotinamide adenine dinucleotide - reduced <=> Glycerol + Nicotinamide adenine dinucleotide  (cytosol)
   Genes: frmA [ECDH10B_0311]

68. Glycerol dehydrogenase, EC 1.1.1.6
   Glycerol + Nicotinamide adenine dinucleotide => Dihydroxyacetone + H+ + Nicotinamide adenine dinucleotide - reduced  (cytosol)
   Genes: gldA [ECDH10B_4134]

69. Dihydroxyacetone phosphotransferase, EC 2.7.1.121
   Dihydroxyacetone + Phosphoenolpyruvate => Dihydroxyacetone phosphate + Pyruvate  (cytosol)
   Genes: dhaK [ECDH10B_1253] and dhaL [ECDH10B_1252] and dhaM [ECDH10B_1251] and ptsH [ECDH10B_2580] and ptsI [ECDH10B_2581]

70. Glycerol kinase, EC 2.7.1.30
   ATP + Glycerol => ADP + Glycerol 3-phosphate + H+  (cytosol)
   Genes: glpK [ECDH10B_4115]

71. Glycerol-3-phosphatase, EC 3.1.3.2, 3.1.3.21
   Glycerol 3-phosphate + H2O => Glycerol + Phosphate  (cytosol)
   Genes: ybiV [ECDH10B_0891]

72. Aldehyde dehydrogenase (phenylacetaldehyde, NAD), EC 1.2.1.5, 1.2.1.39
   H2O + Nicotinamide adenine dinucleotide + Phenylacetaldehyde <=> 2 H+ + Nicotinamide adenine dinucleotide - reduced + Phenylacetic acid  (cytosol)
   Genes: feaB [ECDH10B_1510]

73. Phenylacetate-CoA ligase, EC 6.2.1.30
   ATP + Coenzyme A + Phenylacetic acid => AMP + Phenylacetyl-CoA + Diphosphate  (cytosol)
   Genes: paaK [ECDH10B_1523]

74. Ring 1,2-phenylacetyl-CoA epoxidase (NADPH)
   H+ + Nicotinamide adenine dinucleotide phosphate - reduced + O2 + Phenylacetyl-CoA => H2O + Nicotinamide adenine dinucleotide phosphate + Ring 1,2-epoxyphenylacetyl-CoA  (cytosol)
   Genes: paaA [ECDH10B_1513] and paaB [ECDH10B_1514] and paaC [ECDH10B_1515] and paaD [ECDH10B_1516] and paaE [ECDH10B_1517]

75. Ring 1,2-epoxyphenylacetyl-CoA isomerase (oxepin-CoA forming)
   Ring 1,2-epoxyphenylacetyl-CoA <=> 2-oxepin-2(3H)-ylideneacetyl-CoA  (cytosol)
   Genes: paaG [ECDH10B_1519]

76. Oxepin-CoA hydrolase/ 3-oxo-5,6-dehydrosuberyl-CoA semialdehyde dehydrogenase (NADP+)
   2-oxepin-2(3H)-ylideneacetyl-CoA + 2 H2O + Nicotinamide adenine dinucleotide phosphate => 3-oxo-5,6-dehydrosuberyl-CoA + 2 H+ + Nicotinamide adenine dinucleotide phosphate - reduced  (cytosol)
   Genes: maoC [ECDH10B_1512]

77. 3-oxo-5,6-dehydrosuberyl-CoA thiolase, EC 2.3.1.223
   3-oxo-5,6-dehydrosuberyl-CoA + Coenzyme A => 2,3-dehydroadipyl-CoA + Acetyl-CoA  (cytosol)
   Genes: paaG [ECDH10B_1519] and paaJ [ECDH10B_1522]

78. 2,3-dehydroadipyl-CoA hydratase, EC 4.2.1.17
   2,3-dehydroadipyl-CoA + H2O <=> (3S)-3-Hydroxyadipyl-CoA  (cytosol)
   Genes: paaF [ECDH10B_1518]

79. 3-hydroxyadipyl-CoA dehydrogenase (NAD+), EC 1.1.1.35, 1.1.1.157
   (3S)-3-Hydroxyadipyl-CoA + Nicotinamide adenine dinucleotide <=> H+ + Nicotinamide adenine dinucleotide - reduced + 3-Oxoadipyl-CoA  (cytosol)
   Genes: paaH [ECDH10B_1520]

80. 3-oxoadipyl-CoA thiolase, EC 2.3.1.16, 2.3.1.174
   Coenzyme A + 3-Oxoadipyl-CoA => Acetyl-CoA + Succinyl-CoA  (cytosol)
   Genes: paaJ [ECDH10B_1522]

81. Acetyl-CoA:acetoacetyl-CoA transferase, EC 2.8.3.9, 2.8.3.8
   Acetoacetate + Acetyl-CoA => Acetoacetyl-CoA + Acetate  (cytosol)
   Genes: atoD [ECDH10B_2379] and atoA [ECDH10B_2380]

82. Acetyl-CoA:butyrate-CoA transferase, EC 2.8.3.8
   Acetyl-CoA + Butyrate (n-C4:0) => Acetate + Butanoyl-CoA  (cytosol)
   Genes: atoD [ECDH10B_2379] and atoA [ECDH10B_2380]

83. Acetyl-CoA:hexanoate-CoA transferase, EC 2.8.3.8
   Acetyl-CoA + Hexanoate (n-C6:0) => Acetate + Hexanoyl-CoA (n-C6:0CoA)  (cytosol)
   Genes: atoD [ECDH10B_2379] and atoA [ECDH10B_2380]

84. Aldehyde dehydrogenase (propanal, NADP)
   H2O + Nicotinamide adenine dinucleotide phosphate + Propanal => 2 H+ + Nicotinamide adenine dinucleotide phosphate - reduced + Propionate (n-C3:0)  (cytosol)
   Genes: aldB [ECDH10B_3769]

85. Aldehyde dehydrogenase (butanal, NAD)
   Butanal + H2O + Nicotinamide adenine dinucleotide => Butyrate (n-C4:0) + 2 H+ + Nicotinamide adenine dinucleotide - reduced  (cytosol)

86. Allose kinase, EC 2.7.1.55
   D-Allose + ATP => ADP + D-Allose 6-phosphate + H+  (cytosol)
   Genes: alsK [ECDH10B_4275]

87. Allose 6-phosphate isomerase, EC 5.3.1.6
   D-Allose 6-phosphate <=> Allulose 6-phosphate  (cytosol)
   Genes: rpiB [ECDH10B_4281]

88. Allantoate amidohydrolase, EC 3.5.3.9
   Allantoate + 2 H2O + 2 H+ => CO2 + 2 Ammonium + (-)-Ureidoglycolate  (cytosol)
   Genes: allC [ECDH10B_0472]

89. Ureidoglycolate dehydrogenase, EC 1.1.1.154, 1.1.1.350
   Nicotinamide adenine dinucleotide + (-)-Ureidoglycolate => H+ + Nicotinamide adenine dinucleotide - reduced + Oxalureate  (cytosol)
   Genes: allD [ECDH10B_0473]

90. Cinnamate dioxygenase, EC 1.14.12.19
   Trans-Cinnamate + H+ + Nicotinamide adenine dinucleotide - reduced + O2 => Cis-3-(3-carboxyethenyl)-3,5-cyclohexadiene-1,2-diol + Nicotinamide adenine dinucleotide  (cytosol)
   Genes: hcaE [ECDH10B_2705] and hcaF [ECDH10B_2706] and hcaC [ECDH10B_2707] and hcaD [ECDH10B_2709]

91. 2,3-dihydroxycinnamate dehydrogenase, EC 1.3.1.87
   Cis-3-(3-carboxyethenyl)-3,5-cyclohexadiene-1,2-diol + Nicotinamide adenine dinucleotide => 2,3-dihydroxicinnamic acid + H+ + Nicotinamide adenine dinucleotide - reduced  (cytosol)
   Genes: hcaB [ECDH10B_2708]

92. L-ascorbate 6-phosphate lactonase, EC 3.1.1.-
   L-ascorbate-6-phosphate + H2O => 3-keto-L-gulonate-6-phosphate + H+  (cytosol)
   Genes: ulaG [ECDH10B_4387]

93. 3-keto-L-gulonate 6-phosphate decarboxylase, EC 4.1.1.85
   3-keto-L-gulonate-6-phosphate + H+ => CO2 + L-Xylulose 5-phosphate  (cytosol)
   Genes: ulaD [ECDH10B_4391] or sgbH [ECDH10B_3762]

94. L-xylulose 5-phosphate 3-epimerase, EC 5.-.-.-, 5.1.3.22
   L-Xylulose 5-phosphate => L-Ribulose 5-phosphate  (cytosol)
   Genes: ulaE [ECDH10B_4392]

95. L-ribulose-phosphate 4-epimerase, EC 5.1.3.4
   L-Ribulose 5-phosphate <=> D-Xylulose 5-phosphate  (cytosol)
   Genes: ulaF [ECDH10B_4393] or sgbE [ECDH10B_3764]

96. Cytidine hydrolase, EC 3.2.2.3, 3.2.2.8
   Cytidine + H2O => Cytosine + D-Ribose  (cytosol)
   Genes: rihB [ECDH10B_2319] or rihA [ECDH10B_0720] or rihC [ECDH10B_0031]

97. 2,3-diaminopropionate amonnia lyase, EC 4.3.1.15
   2,3-diaminopropionate + H2O => 2 Ammonium + Pyruvate  (cytosol)
   Genes: ygeX [ECDH10B_3046]

98. Diacetylchitobiose-6-phosphate hydrolase
   Diacetylchitobiose-6-phosphate + H2O => N-Acetyl-D-glucosamine 6-phosphate + N-Acetyl-D-glucosamine  (cytosol)
   Genes: chbF [ECDH10B_1872]

99. 2,3 dioxo-L-gulonate reductase, EC 1.1.1.130
   2,3-Dioxo-L-gulonate + H+ + Nicotinamide adenine dinucleotide - reduced => 3-Dehydro-L-gulonate + Nicotinamide adenine dinucleotide  (cytosol)
   Genes: yiaK [ECDH10B_3756]

100. 3-keto-L-gulonate kinase, EC 2.7.1.53
   3-Dehydro-L-gulonate + ATP => 3-keto-L-gulonate-6-phosphate + ADP + H+  (cytosol)
   Genes: lyxK [ECDH10B_3761]

101. D(-)-tartrate dehydratase, EC 4.2.1.81
   D-tartrate => H2O + Oxaloacetate  (cytosol)
   Genes: fumA [ECDH10B_1745]

102. Dihydropteridine reductase, EC 1.5.1.34
   6,7-Dihydropteridine + 3 H+ + Nicotinamide adenine dinucleotide phosphate - reduced => Nicotinamide adenine dinucleotide phosphate + 5,6,7,8-tetrahydropteridine  (cytosol)
   Genes: nfnB [ECDH10B_0644] Closed in the default model.

103. Dihydropteridine reductase (NADH), EC 1.5.1.34
   6,7-Dihydropteridine + 3 H+ + Nicotinamide adenine dinucleotide - reduced => Nicotinamide adenine dinucleotide + 5,6,7,8-tetrahydropteridine  (cytosol)
   Genes: nfnB [ECDH10B_0644] Closed in the default model.

104. 2,5-diketo-D-gluconate reductase
   2,5-diketo-D-gluconate + H+ + Nicotinamide adenine dinucleotide phosphate - reduced => 2-Dehydro-L-gulonate + Nicotinamide adenine dinucleotide phosphate  (cytosol)
   Genes: dkgB [ECDH10B_0188] or dkgA [ECDH10B_3187]

105. 2-Dehydro-L-gulonate reductase to gluconate (NADH)
   2-Dehydro-L-gulonate + H+ + Nicotinamide adenine dinucleotide - reduced => D-Gluconate + Nicotinamide adenine dinucleotide  (cytosol)
   Genes: tiaE [ECDH10B_3732]

106. 5-dehydro-D-gluconate reductase, EC 1.1.1.69
   5-Dehydro-D-gluconate + H+ + Nicotinamide adenine dinucleotide phosphate - reduced <=> D-Gluconate + Nicotinamide adenine dinucleotide phosphate  (cytosol)
   Genes: idnO [ECDH10B_4459]

107. Gluconokinase, EC 2.7.1.12
   ATP + D-Gluconate => 6-Phospho-D-gluconate + ADP + H+  (cytosol)
   Genes: idnK [ECDH10B_4461] or gntK [ECDH10B_3610]

108. 2-Dehydro-L-gulonate reductase to gluconate (NADPH)
   2-Dehydro-L-gulonate + H+ + Nicotinamide adenine dinucleotide phosphate - reduced => D-Gluconate + Nicotinamide adenine dinucleotide phosphate  (cytosol)
   Genes: tiaE [ECDH10B_3732]

109. 2-dehydro-L-gulonate reductase (NADH)
   2-Dehydro-L-gulonate + H+ + Nicotinamide adenine dinucleotide - reduced => L-Idonate + Nicotinamide adenine dinucleotide  (cytosol)
   Genes: tiaE [ECDH10B_3732]

110. L-idonate 5-dehydrogenase, EC 1.1.1.264, 1.1.1.366
   5-Dehydro-D-gluconate + H+ + Nicotinamide adenine dinucleotide - reduced <=> L-Idonate + Nicotinamide adenine dinucleotide  (cytosol)
   Genes: idnD [ECDH10B_4460]

111. 2-dehydro-L-gulonate reductase (NADPH)
   2-Dehydro-L-gulonate + H+ + Nicotinamide adenine dinucleotide phosphate - reduced => L-Idonate + Nicotinamide adenine dinucleotide phosphate  (cytosol)
   Genes: tiaE [ECDH10B_3732]

112. 2,5-diketo-D-gluconate reductase (NADH)
   2,5-diketo-D-gluconate + H+ + Nicotinamide adenine dinucleotide - reduced => 5-Dehydro-D-gluconate + Nicotinamide adenine dinucleotide  (cytosol)
   Genes: tiaE [ECDH10B_3732]

113. L-indonate 5-dehydrogenase (NADP), EC 1.1.1.264
   5-Dehydro-D-gluconate + H+ + Nicotinamide adenine dinucleotide phosphate - reduced => L-Idonate + Nicotinamide adenine dinucleotide phosphate  (cytosol)
   Genes: idnD [ECDH10B_4460]

114. 2,5-diketo-D-gluconate reductase (NADPH), EC 1.1.1.215
   2,5-diketo-D-gluconate + H+ + Nicotinamide adenine dinucleotide phosphate - reduced => 5-Dehydro-D-gluconate + Nicotinamide adenine dinucleotide phosphate  (cytosol)
   Genes: tiaE [ECDH10B_3732]

115. L-fucose isomerase, EC 5.3.1.3
   L-Fucose <=> L-fuculose  (cytosol)
   Genes: fucI [ECDH10B_2971]

116. L-fuculokinase, EC 2.7.1.51
   ATP + L-fuculose => ADP + L-Fuculose 1-phosphate + H+  (cytosol)
   Genes: fucK [ECDH10B_2972]

117. Fructoselysine 3-epimerase
   Psicoselysine <=> Fructoselysine  (cytosol)
   Genes: frlC [ECDH10B_3548]

118. Fructoselysine Kinase
   ATP + Fructoselysine => ADP + Fructoselysine Phosphate + H+  (cytosol)
   Genes: frlD [ECDH10B_3549]

119. Galactarate dehydratase, EC 4.2.1.42
   D-Galactarate => 5-Dehydro-4-deoxy-D-glucarate + H2O  (cytosol)
   Genes: garD [ECDH10B_3301]

120. 5-dehydro-4-deoxyglucarate aldolase, EC 4.1.2.20
   5-Dehydro-4-deoxy-D-glucarate => 2-Hydroxy-3-oxopropanoate + Pyruvate  (cytosol)
   Genes: garL [ECDH10B_3299]

121. Hydroxypyruvate isomerase, EC 5.3.1.22
   Hydroxypyruvate <=> 2-Hydroxy-3-oxopropanoate  (cytosol)
   Genes: hyi [ECDH10B_0464]

122. Tartronate semialdehyde reductase, EC 1.1.1.60
   2-Hydroxy-3-oxopropanoate + H+ + Nicotinamide adenine dinucleotide - reduced <=> (R)-Glycerate + Nicotinamide adenine dinucleotide  (cytosol)
   Genes: glxR [ECDH10B_0465] or garR [ECDH10B_3298]

123. Galactonate dehydratase, EC 4.2.1.140, 4.2.1.6
   D-Galactonate => 2-Dehydro-3-deoxy-D-galactonate + H2O  (cytosol)
   Genes: dgoD [ECDH10B_3878]

124. 2-dehydro-3-deoxygalactonokinase, EC 2.7.1.58, 2.7.1.178
   2-Dehydro-3-deoxy-D-galactonate + ATP => 2-Dehydro-3-deoxy-D-galactonate 6-phosphate + ADP + H+  (cytosol)
   Genes: dgoK [ECDH10B_3880]

125. Glycerol-2-phosphate phosphatase, EC 3.1.3.19
   Glycerol 2-phosphate + H2O => Glycerol + Phosphate  (cytosol)
   Genes: suhB [ECDH10B_2700]

126. Glycerol 2-phosphate phosphatase (periplasmic), EC 3.1.3.19
   Glycerol 2-phosphate + H2O => Glycerol + Phosphate  (periplasm)
   Genes: aphA [ECDH10B_4244]

127. Aldose-1-epimerase, EC 5.1.3.3
   Beta D-Galactose => D-Galactose  (periplasm)
   Genes: galM [ECDH10B_0823]

128. A-galactosidase (melibiose), EC 3.2.1.22
   H2O + Melibiose => D-Galactose + D-Glucose  (cytosol)
   Genes: melA [ECDH10B_4311]

129. Galactokinase, EC 2.7.1.6
   ATP + D-Galactose <=> ADP + Alpha-D-Galactose 1-phosphate + H+  (cytosol)
   Genes: wcaK [ECDH10B_2195]

130. Glucarate dehydratase, EC 4.2.1.40
   D-Glucarate => 5-Dehydro-4-deoxy-D-glucarate + H2O  (cytosol)
   Genes: gudX [ECDH10B_2956] or gudD [ECDH10B_2955]

131. Galactitol-1-phosphate dehydrogenase, EC 1.1.1.251
   Galactitol 1-phosphate + Nicotinamide adenine dinucleotide <=> H+ + Nicotinamide adenine dinucleotide - reduced + D-Tagatose 6-phosphate  (cytosol)
   Genes: gatD [ECDH10B_2244]

132. Phosphofructokinase, EC 2.7.1.11, 2.7.1.144, 2.7.1.56
   ATP + D-Tagatose 6-phosphate => ADP + H+ + D-Tagatose 1,6-biphosphate  (cytosol)
   Genes: pfkA [ECDH10B_4105]

133. Glucuronate isomerase (D-glucuronate), EC 5.3.1.12
   D-Glucuronate <=> D-Fructuronate  (cytosol)
   Genes: uxaC [ECDH10B_3268]

134. Glucuronate isomerase (D-galacturonate), EC 5.3.1.12
   D-Galacturonate <=> D-Tagaturonate  (cytosol)
   Genes: uxaC [ECDH10B_3268]

135. Tagaturonate reductase, EC 1.1.1.58
   D-Altronate + Nicotinamide adenine dinucleotide <=> H+ + Nicotinamide adenine dinucleotide - reduced + D-Tagaturonate  (cytosol)
   Genes: uxaB

136. Hydroxypyruvate reductase (NADH), EC 1.1.1.26, 1.1.1.29, 1.1.1.81
   H+ + Hydroxypyruvate + Nicotinamide adenine dinucleotide - reduced => (R)-Glycerate + Nicotinamide adenine dinucleotide  (cytosol)
   Genes: ycdW [ECDH10B_1105] or tiaE [ECDH10B_3732]

137. Hydroxypyruvate reductase (NADPH), EC 1.1.1.79, 1.1.1.81
   H+ + Hydroxypyruvate + Nicotinamide adenine dinucleotide phosphate - reduced => (R)-Glycerate + Nicotinamide adenine dinucleotide phosphate  (cytosol)
   Genes: ycdW [ECDH10B_1105] or tiaE [ECDH10B_3732]

138. B-galactosidase, EC 3.2.1.23, 3.2.1.108
   H2O + Lactose => D-Galactose + D-Glucose  (cytosol)
   Genes: lacZ

139. B-galactosidase, EC 3.2.1.23, 3.2.1.108
   H2O + Lactose => D-Galactose + D-Glucose  (periplasm)
   Genes: bglX [ECDH10B_2288]

140. Fructose-1-phosphate kinase, EC 2.7.1.56
   ATP + D-Fructose 1-phosphate => ADP + D-Fructose 1,6-bisphosphate + H+  (cytosol)
   Genes: fruK [ECDH10B_2325]

141. Lyxose isomerase, EC 5.3.1.-
   L-Lyxose => L-Xylulose  (cytosol)
   Genes: rhaA [ECDH10B_4093]

142. L-xylulokinase, EC 2.7.1.53
   ATP + L-Xylulose => ADP + H+ + L-Xylulose 5-phosphate  (cytosol)
   Genes: lyxK [ECDH10B_3761]

143. Malate decarboxylating oxidoreductase (decarboxylating), EC 1.1.1.83
   D-Malate + Nicotinamide adenine dinucleotide => CO2 + Nicotinamide adenine dinucleotide - reduced + Pyruvate  (cytosol)
   Genes: yeaU [ECDH10B_1938]

144. 2-O-alpha-mannosyl-6-phosphate-D-glycerate hydrolase, EC 3.2.1.170
   H2O + 2(alpha-D-Mannosyl-6-phosphate)-D-glycerate => (R)-Glycerate + D-Mannose 6-phosphate  (cytosol)
   Genes: mngB [ECDH10B_0798]

145. Mannose 6-phosphate phosphatase
   H2O + D-Mannose 6-phosphate => D-Mannose + Phosphate  (cytosol)
   Genes: ybiV [ECDH10B_0891]

146. Hexokinase (D-mannose:ATP), EC 2.7.1.1, 2.7.1.7
   ATP + D-Mannose => ADP + H+ + D-Mannose 6-phosphate  (cytosol)

147. Phosphomannomutase, EC 5.4.2.8
   D-Mannose 1-phosphate <=> D-Mannose 6-phosphate  (cytosol)
   Genes: cpsG [ECDH10B_2198]

148. 2-Oxobutanoate formate lyase, EC 2.3.1.54
   2-Oxobutanoate + Coenzyme A => Formate + Propanoyl-CoA  (cytosol)
   Genes: ((pflA [ECDH10B_0972] and tdcE [ECDH10B_3288]) and yfiD [ECDH10B_2747]) or (pflA [ECDH10B_0972] and tdcE [ECDH10B_3288])

149. Formyl-CoA Transferase, EC 2.8.3.16
   Formyl-CoA(4-) + Oxalate <=> Formate + Oxalyl-CoA  (cytosol)
   Genes: frc [ECDH10B_2539]

150. Oxalyl-CoA decarboxylase, EC 4.1.1.8
   H+ + Oxalyl-CoA => CO2 + Formyl-CoA(4-)  (cytosol)
   Genes: oxc [ECDH10B_2538]

151. Phosphoglycolate phosphatase, EC 3.1.3.18
   2-Phosphoglycolate + H2O => Glycolate + Phosphate  (cytosol)
   Genes: gph [ECDH10B_3560]

152. Glycolate oxidase
   Glycolate + Ubiquinone-8 => Glyoxylate + Ubiquinol-8  (cytosol)
   Genes: glcD [ECDH10B_3156] and glcF [ECDH10B_3154] and glcE [ECDH10B_3155]

153. Glycolate oxidase
   Glycolate + Menaquinone 8 => Glyoxylate + Menaquinol 8  (cytosol)
   Genes: glcD [ECDH10B_3156] and glcF [ECDH10B_3154] and glcE [ECDH10B_3155]

154. Glycolate oxidase
   2-Demethylmenaquinone 8 + Glycolate => 2-Demethylmenaquinol 8 + Glyoxylate  (cytosol)
   Genes: glcD [ECDH10B_3156] and glcF [ECDH10B_3154] and glcE [ECDH10B_3155]

155. Phytase (periplasm)
   6 H2O + Myo-Inositol hexakisphosphate => Myo-Inositol + 6 Phosphate  (periplasm)
   Genes: appA [ECDH10B_1050]

156. Phosphopentomutase 2 (deoxyribose), EC 5.4.2.7
   2-Deoxy-D-ribose 1-phosphate <=> 2-Deoxy-D-ribose 5-phosphate  (cytosol)
   Genes: deoB [ECDH10B_4541]

157. Deoxyribose-phosphate aldolase, EC 4.1.2.4
   2-Deoxy-D-ribose 5-phosphate => Acetaldehyde + Glyceraldehyde 3-phosphate  (cytosol)
   Genes: deoC [ECDH10B_4539]

158. Aldehyde dehydrogenase (acetaldehyde, NAD), EC 1.2.1.3, 1.2.1.5
   Acetaldehyde + H2O + Nicotinamide adenine dinucleotide => Acetate + 2 H+ + Nicotinamide adenine dinucleotide - reduced  (cytosol)
   Genes: puuC [ECDH10B_1417]

159. Aldehyde dehydrogenase (acetaldehyde, NADP), EC 1.2.1.4, 1.2.1.-, 1.2.1.5
   Acetaldehyde + H2O + Nicotinamide adenine dinucleotide phosphate => Acetate + 2 H+ + Nicotinamide adenine dinucleotide phosphate - reduced  (cytosol)
   Genes: aldB [ECDH10B_3769]

160. Phenylpropanoate Dioxygenase, EC 1.14.12.19
   H+ + Nicotinamide adenine dinucleotide - reduced + O2 + Phenylpropanoate => Cis-3-(3-carboxyethyl)-3,5-cyclohexadiene-1,2-diol + Nicotinamide adenine dinucleotide  (cytosol)
   Genes: hcaE [ECDH10B_2705] and hcaF [ECDH10B_2706] and hcaC [ECDH10B_2707] and hcaD [ECDH10B_2709]

161. 2,3-dihydroxyphenylpropionate dehydrogenase, EC 1.3.1.87
   Cis-3-(3-carboxyethyl)-3,5-cyclohexadiene-1,2-diol + Nicotinamide adenine dinucleotide => 3-(2,3-Dihydroxyphenyl)propanoate + H+ + Nicotinamide adenine dinucleotide - reduced  (cytosol)
   Genes: hcaB [ECDH10B_2708]

162. 2-methylisocitrate dehydratase, EC 4.2.1.99
   Cis-2-Methylaconitate + H2O <=> Methylisocitrate  (cytosol)
   Genes: acnB [ECDH10B_0098]

163. L-rhamnose isomerase, EC 5.3.1.14
   L-Rhamnose <=> L-Rhamnulose  (cytosol)
   Genes: rhaA [ECDH10B_4093]

164. Rhamnulokinase, EC 2.7.1.5
   ATP + L-Rhamnulose => ADP + H+ + L-Rhamnulose 1-phosphate  (cytosol)
   Genes: rhaB [ECDH10B_4094]

165. Ribose 1-phosphokinase
   ATP + Alpha-D-Ribose 1-phosphate => ADP + H+ + D-Ribose 1,5-bisphosphate  (cytosol)

166. Ribose-1,5-bisphosphokinase, EC 2.7.4.23
   ATP + D-Ribose 1,5-bisphosphate => ADP + 5-Phospho-alpha-D-ribose 1-diphosphate  (cytosol)
   Genes: phnN [ECDH10B_4285]

167. Ribose 5-phosphate phosphatase
   H2O + Alpha-D-Ribose 5-phosphate => Phosphate + D-Ribose  (periplasm)
   Genes: aphA [ECDH10B_4244]

168. Taurine dioxygenase, EC 1.14.11.17
   2-Oxoglutarate + O2 + Taurine => Aminoacetaldehyde + CO2 + H+ + Sulfite + Succinate  (cytosol)
   Genes: tauD [ECDH10B_0324]

169. L(+)-tartrate dehydratase, EC 4.2.1.32
   L-tartrate => H2O + Oxaloacetate  (cytosol)
   Genes: ttdA [ECDH10B_3236] and ttdB [ECDH10B_3237]

170. UDPgalactose pyrophosphohydrolase, EC 3.6.1.45
   H2O + UDPgalactose => Alpha-D-Galactose 1-phosphate + 2 H+ + UMP  (periplasm)
   Genes: ushA [ECDH10B_0436]

171. D-galactose 1-phosphatase, EC 3.1.3.94
   Alpha-D-Galactose 1-phosphate + H2O => D-Galactose + Phosphate  (periplasm)
   Genes: agp [ECDH10B_1074]

172. UDPglucose pyrophosphohydrolase, EC 3.6.1.8, 3.6.1.45, 3.6.1.9
   H2O + UDPglucose => D-Glucose 1-phosphate + 2 H+ + UMP  (periplasm)
   Genes: ushA [ECDH10B_0436]

173. UDP-D-glucuronate pyrophosphohydrolase (periplasm)
   H2O + UDP-D-glucuronate => D-Glucuronate 1-phosphate + 2 H+ + UMP  (periplasm)
   Genes: ushA [ECDH10B_0436]

174. Glucuronate 1-phosphate phosphatase (periplasm)
   D-Glucuronate 1-phosphate + H2O => D-Glucuronate + Phosphate  (periplasm)

175. Alpha,alpha-trehalase (periplasm), EC 3.2.1.28
   H2O + Trehalose => 2 D-Glucose  (periplasm)
   Genes: treA [ECDH10B_1250]

176. Uridine hydrolase, EC 3.2.2.3
   H2O + Uridine => D-Ribose + Uracil  (cytosol)
   Genes: rihB [ECDH10B_2319] or rihA [ECDH10B_0720] or rihC [ECDH10B_0031]

177. Xylose isomerase, EC 5.3.1.5
   D-Xylose <=> D-Xylulose  (cytosol)
   Genes: xylA [ECDH10B_3746]

178. Xylulokinase, EC 2.7.1.17
   ATP + D-Xylulose => ADP + H+ + D-Xylulose 5-phosphate  (cytosol)
   Genes: xylB [ECDH10B_3745]

179. Chitobiose-6-phosphate hydrolase
   Chitobiose-6-phosphate + H2O => N-Acetyl-D-glucosamine 6-phosphate + N-Acetyl-D-glucosamine  (cytosol)
   Genes: chbF [ECDH10B_1872] Closed in the default model.

180. D Tagatose 1 phosphate kinase
   ATP + D-Tagatose-1-phosphate => ADP + H+ + D-Tagatose 1,6-biphosphate  (cytosol)
   Genes: pfkB [ECDH10B_1861]

181. L-fucose isomerase, EC 5.3.1.3
   D Arabinose <=> D-Ribulose  (cytosol)
   Genes: fucI [ECDH10B_2971]

182. Galactosamine-6-phosphate isomerase
   N Acetyl D galactosamine 6 phosphate => D-Tagatose 6-phosphate  (cytosol)
   Genes: agaI [ECDH10B_3314]

183. UDP-N-acetyl-D-galactosamine pyrophosphohydrolase (periplasm), EC 3.6.1.45
   H2O + UDP-N-acetyl-D-galactosamine => N-Acetyl-D-galactosamine 1-phosphate + 2 H+ + UMP  (periplasm)
   Genes: ushA [ECDH10B_0436]

184. N-acetyl-D-galactosamine 1-phosphatase (periplasm), EC 3.1.3.10
   N-Acetyl-D-galactosamine 1-phosphate + H2O => N-Acetyl-D-galactosamine + Phosphate  (periplasm)

185. UDP-N-acetyl-D-glucosamine pyrophosphohydrolase (periplasm), EC 3.6.1.45
   H2O + UDP-N-acetyl-D-glucosamine => N-Acetyl-D-glucosamine 1-phosphate + 2 H+ + UMP  (periplasm)
   Genes: ushA [ECDH10B_0436]

186. N-acetyl-D-glucosamine 1-phosphatase (periplasm), EC 3.1.3.10
   N-Acetyl-D-glucosamine 1-phosphate + H2O => N-Acetyl-D-glucosamine + Phosphate  (periplasm)

187. Gamma-glutamyl-gamma-aminobutyric acid hydrolase, EC 3.5.1.94
   Gamma-glutamyl-gamma aminobutyric acid + H2O => 4-Aminobutanoate + L-Glutamate  (cytosol)
   Genes: puuD [ECDH10B_1415]

188. Gamma glutamyl putrescine synthase, EC 6.3.1.11
   ATP + L-Glutamate + Putrescine => ADP + Gamma-glutamyl-putrescine + H+ + Phosphate  (cytosol)
   Genes: puuA [ECDH10B_1414]

189. Gamma glutamyl putrescine oxidase
   Gamma-glutamyl-putrescine + H2O + O2 => Gamma-glutamyl-gamma-butyraldehyde + Hydrogen peroxide + Ammonium  (cytosol)
   Genes: puuB [ECDH10B_1418]

190. Gamma-glutamyl-gamma aminobutyric acid dehydrogenase, EC 1.2.1.-
   Gamma-glutamyl-gamma-butyraldehyde + H2O + Nicotinamide adenine dinucleotide phosphate <=> Gamma-glutamyl-gamma aminobutyric acid + 2 H+ + Nicotinamide adenine dinucleotide phosphate - reduced  (cytosol)
   Genes: puuC [ECDH10B_1417]